A KEGG ortholog group

## Functional classification
KEGG Orthology (KO) > Brite Hierarchies > Protein families: genetic information processing > Membrane trafficking
Membrane trafficking > Autophagy > Aggrephagy > Cargo receptors

This ortholog is protein sepa-1.
KEGG ortholog K22261
Symbol: SEPA1

## Genes in model organisms
Caenorhabditis elegans (nematode): sepa-1

## References
Zhang Y et al. SEPA-1 mediates the specific recognition and degradation of P granule components by autophagy in C. elegans. Cell 136:308-21 (2009) PMID:19167332
